# hsa-miR-139-5p
Type: microRNA
Organism: Homo sapiens
Identifier: URS000025D232_9606

Targets:
hsa-miR-139-5p (microRNA) represses the expression of CXCR4 by post transcriptional regulation. PMID 21925125, PMID 24318902